Protein: ALK2
Organism: Saccharomyces cerevisiae S288C
Source: Gene Ontology annotations (SGD)
Regulator gene: S000000105, protein kinase ALK2

Targets (1):
- ALK2 (S000000105), protein kinase ALK2: target of protein kinase activity, direct assay, PMID 16855400
